Organism: Homo sapiens

Regulation collected from pathway and interaction resources:
1. [this gene product] ([this gene product]) activates [this gene product] [BioGRID, HINT, HPRD, HPRD-phos, Kinexus, PhosphoSite, SIGNOR, dbPTM, iPTMnet, phosphoELM; PMID 21389326, 17851558, 25837374, 11971190, 16627759, 16684964, 18071308, 15345593, 19438505, 19477218, 26848862, 9305596, 9737679, 28271164, 31395582, 15831474, 19369195, 21262971]
2. FLT3LG (Fms-related tyrosine kinase 3 ligand) activates [this gene product] [CellCall, CellChatDB, CellPhoneDB, CellTalkDB, Cellinker, DLRP, Fantom5, Guide2Pharma, HINT, HPMR, HPRD, ICELLNET, KEGG, KEGG-MEDICUS, Kirouac2010, Ramilowski2015, SIGNOR, SPIKE, STRING, Wang, connectomeDB2020, iTALK, scConnect; PMID 25992210, 9651358, 15147956, 15618475, 19830725, 7505204, 21389326, 12681969, 10080542]
3. CBLB (E3 ubiquitin-protein ligase CBL-B) inhibits [this gene product] [ACSN, HPRD, SIGNOR; PMID 10514377, 17635922, 9614102, 19276253]
4. CBL (E3 ubiquitin-protein ligase CBL) inhibits [this gene product] [ACSN, SIGNOR; PMID 10514377, 17635922, 19276253]
5. SYK (Tyrosine-protein kinase SYK) activates [this gene product] [HINT, IntAct, REACH, SIGNOR, Sparser; PMID 24525236, 28086240]
6. CSK (Tyrosine-protein kinase CSK) activates [this gene product] [SignaLink3; PMID 23707526]
7. FYN (Tyrosine-protein kinase Fyn) activates [this gene product] [SIGNOR; PMID 26848862]
8. PIM1 (Serine/threonine-protein kinase pim-1) activates [this gene product] [REACH, RLIMS-P, SIGNOR, iPTMnet; PMID 24040307]
9. PTPRJ (Receptor-type tyrosine-protein phosphatase eta) inhibits [this gene product] [SIGNOR; PMID 21262971]
10. SLA2 (Src-like-adapter 2) inhibits [this gene product] [SIGNOR; PMID 27458164]
11. Signalling regulators without a cited paper, each activates [this gene product]: MEIS1, RUNX1 [Wang]
12. HOXA9 (Homeobox protein Hox-A9) induces transcription of [this gene product] [ExTRI, NTNU.Curated, ReMap, DoRothEA confidence D; PMID 16648484, 20971928]
13. CEBPA (CCAAT/enhancer-binding protein alpha) induces transcription of [this gene product] [ExTRI, NTNU.Curated, PAZAR, DoRothEA confidence D; PMID 23340802]
14. HES1 (Transcription factor HES-1) represses transcription of [this gene product] [Pavlidis2021, SIGNOR; PMID 25234168]
15. MEIS1 (Homeobox protein Meis1) induces transcription of [this gene product] [ExTRI, NTNU.Curated, Pavlidis2021; PMID 16648484]
16. PML (Protein PML) induces transcription of [this gene product] [TRRUST; PMID 17124055]
17. STAT3 (Signal transducer and activator of transcription 3) induces transcription of [this gene product] [TRRUST, DoRothEA confidence D; PMID 16418395]
18. hsa-miR-150 targets the mRNA of [this gene product] [miRTarBase; PMID 23079661]
19. 11409972 inhibits [this gene product] [SIGNOR; PMID 22037378]
20. 11676971 inhibits [this gene product] [SIGNOR; PMID 22037378]
21. Small molecules without a cited paper, each acts on [this gene product]: 11707110, 118023034, 119182, 126941, 135565082, 16722836, 216239, 23725625, 24775005, 24821094, 24826799, 25102847, 25126798, 25141092, 25166913, 285033, 30323, 31703, 387447, 4212, 42890, 444795, 451668, 49803313, 49846579, 5291, 5329102, 5330286, 6253, 6442177, 644241, 66558664, 68165256, 71481097, 89683805, 9444, 9829523 [CancerDrugsDB]
22. Phosphorylation at Tyr589 by [this gene product] [HPRD, KEA, PhosphoSite, RLIMS-P, SIGNOR, phosphoELM; PMID 11971190, 16684964, 19276253, 16627759]
23. Phosphorylation at Tyr591 by [this gene product] [HPRD, KEA, PhosphoSite, RLIMS-P, SIGNOR, phosphoELM; PMID 11971190, 18071308, 16684964, 26411368, 16627759]; PIM1 [REACH, RLIMS-P, SIGNOR; PMID 24040307]
24. Phosphorylation at Tyr597 by [this gene product] [HPRD, KEA, PhosphoSite, SIGNOR, phosphoELM; PMID 11971190]
25. Phosphorylation at Tyr599 by [this gene product] [HPRD, KEA, PhosphoSite, RLIMS-P, SIGNOR, phosphoELM; PMID 11971190, 16684964]
26. Phosphorylation at Tyr726 by [this gene product] [KEA, PhosphoSite, SIGNOR; PMID 16627759]
27. Phosphorylation at Tyr768 by SYK [REACH, SIGNOR, Sparser; PMID 24525236]
28. Phosphorylation at Tyr842 by [this gene product] [KEA, PhosphoSite, SIGNOR, phosphoELM; PMID 16627759, 28271164]
29. Phosphorylation at Tyr955 by [this gene product] [KEA, PhosphoSite, SIGNOR; PMID 16627759]; SYK [REACH, SIGNOR, Sparser; PMID 24525236]
30. Phosphorylation at Tyr969 by [this gene product] [KEA, PhosphoSite, SIGNOR; PMID 16627759, 31395582]
31. Binding partners, no direction known: IKBKG [InnateDB, Lit-BM-17; PMID 20098747]; KITLG [Cui2007, Wang]

Intercellular roles and location: cell surface, extracellular, intracellular, plasma membrane, plasma membrane transmembrane, receptor, transmembrane
SIGNOR pathways: Acute Myeloid Leukemia
SignaLink pathways: Receptor tyrosine kinase

Target: FLT3
Identifier: P36888
Protein name: Receptor-type tyrosine-protein kinase FLT3